SynGO synapse annotation of Kcnh1
Organism: Rattus norvegicus
Type: Gene Ontology causal activity model
Rationale: Figure 2a-c: confocal imaging of immunofluorescence labeling for Eag1 (KCNH1) and PSD95 (DLG4) in cultured hippocampal neurons from rat brain showed partial co-localization (~65%). Figure 2d: biochemical fractions of rat brains showed Eag1 in synaptic fractions P2, synaptosomes, PSD1 and PSD2 (relative levels are; synaptosome = PSD1 > PSD2, whereas PSD95 is enriched SPM < PSD1 < PSD2. But note that Eag1 is known to also localize to the presynapse). Figure 3,5: overexpression of GFP-Eag1 constructs and mutant variants showed the A723-R807 segment of the protein sequence was required for postsynaptic localization. Based on the known transmembrane topology of this protein, "integral component of ... membrane" term was selected.. Experimental description: M&M: "15-day pregnant Sprague-Dawley rats were purchased from the Facility for Animal Research of the National Yang-Ming University. Dissociated hippocampal cultures were prepared using a previously described protocol" antibody: rabbit anti-rEag1 described and validated at PMID:15706225
Gene products: Kcnh1

Annotated activities:
1. activity of Kcnh1 [PMID 24495567]
   occurs in: postsynaptic density membrane [PMID 24495567]